# enoyl-CoA hydratase
KEGG ortholog K13767
Symbol: fadB
EC: 4.2.1.17

Reactions catalysed
* (S)-3-Hydroxybutanoyl-CoA <=> Crotonoyl-CoA + H2O (R03026)
* (S)-3-Hydroxydodecanoyl-CoA <=> 2-trans-Dodecenoyl-CoA + H2O (R04170)
* (S)-3-Hydroxyhexadecanoyl-CoA <=> trans-Hexadec-2-enoyl-CoA + H2O (R04738)
* (S)-3-Hydroxytetradecanoyl-CoA <=> trans-Tetradec-2-enoyl-CoA + H2O (R04740)
* (S)-Hydroxydecanoyl-CoA <=> trans-Dec-2-enoyl-CoA + H2O (R04744)
* (S)-3-Hydroxyoctanoyl-CoA <=> trans-Oct-2-enoyl-CoA + H2O (R04746)

Pathways
* Fatty acid degradation (map00071)
* Benzoate degradation (map00362)
* Metabolic pathways (map01100)
* Microbial metabolism in diverse environments (map01120)
* Fatty acid metabolism (map01212)

Modules
* beta-Oxidation (M00087)

Functional classification
* Enzymes > 4. Lyases > 4.2  Carbon-oxygen lyases > 4.2.1  Hydro-lyases > 4.2.1.17  enoyl-CoA hydratase

Genes in model organisms
* Bacillus subtilis subsp. subtilis 168: ysiB

Cross-references
* COG: COG1024
* GO: 0004300

References
* Matsuoka H et al. Organization and function of the YsiA regulon of Bacillus subtilis involved in fatty acid degradation. J Biol Chem 282:5180-94 (2007) doi:10.1074/jbc.M606831200
* Wipat A et al. The dnaB-pheA (256 degrees-240 degrees) region of the Bacillus subtilis chromosome containing genes responsible for stress responses, the utilization of  plant cell walls and primary metabolism. Microbiology (Reading) 142 ( Pt 11):3067-78 (1996) PMID:8969504
